A KEGG ortholog group

Pathways
  Calcium signaling pathway (map04020)
  cGMP-PKG signaling pathway (map04022)
  cAMP signaling pathway (map04024)
  Adrenergic signaling in cardiomyocytes (map04261)
  Thyroid hormone signaling pathway (map04919)
  Dilated cardiomyopathy (map05414)
  Diabetic cardiomyopathy (map05415)

Diseases
  Hypertrophic cardiomyopathy (H00292)
  Dilated cardiomyopathy (H00294)

Functional classification
  KEGG Orthology (KO) > Brite Hierarchies > Protein families: signaling and cellular processes > Transporters
  Transporters > Other transporters > Pores ion channels

This ortholog is phospholamban.
KEGG ortholog K05852
Symbol: PLN

Genes in model organisms
  Homo sapiens (human): PLN
  Mus musculus (house mouse): Pln
  Rattus norvegicus (rat): Pln
  Danio rerio (zebrafish): pln1, pln2

Cross-references
  GO: 0005246 0042030
  TC: 1.A.50.1

References
  Fujii J et al. Structure of the rabbit phospholamban gene, cloning of the human cDNA, and assignment of the gene to human chromosome 6. J Biol Chem 266:11669-75 (1991) PMID:1828805
